hydrolase
KEGG ortholog K15318
Symbol: APTB
